Revalor
Bos taurus, Comparative Toxicogenomics Database, MeSH C021828

Revalor results in decreased expression of mRNA:
- ADRB1 (PMID 24987078)

Revalor results in increased expression of mRNA:
- IGF1 (PMID 24987078)

Revalor results in increased expression of protein:
- IGF1 (PMID 24987078)

Revalor affects the expression of mRNA:
- IGF1R (PMID 24987078)

Effects on cell and tissue processes:
- Revalor results in increased positive regulation of multicellular organism growth, in Body Regions (PMID 24987078)
- Revalor affects urate metabolic process, in Serum (PMID 24987078)
- [Revalor affects urate metabolic process] which results in decreased abundance of Urea, in Serum (PMID 24987078)
